# ETFA
Organism: Homo sapiens
Identifier: P13804
Protein name: Electron transfer flavoprotein subunit alpha, mitochondrial

Regulation collected from pathway and interaction resources:
1. ETFB (Electron transfer flavoprotein subunit beta) activates ETFA [DIP, HINT, HPRD, IntAct, Lit-BM-17, SPIKE, Wang; PMID 8962055, 15159392, 15975918, 27499296, 33961781, 8617498, 26186194]
2. Signalling regulators without a cited paper, each activates ETFA: ETFDH [Wang]
3. FOXP3 (Forkhead box protein P3) regulates transcription of ETFA [HTRIdb; PMID 20554955]
4. Binding partners, no direction known: CFTR [HINT, IntAct; PMID 26618866, 35156780]; HSCB [HINT, IntAct; PMID 24606901, 28380382]

Intercellular roles and location: intracellular